MNXR103124: Propanol transport in via proton symport (periplasm)

Reaction: PMF (MNXM01) [side 1] + 1-propanol (MNXM6396) [side 1] = PMF (MNXM01) [side 2] + 1-propanol (MNXM6396) [side 2]
Mass and charge balanced. Transport between compartments.
Compounds:
- PMF (MNXM01; mnx:PMF), H, charge 1, SMILES [H+]
- 1-propanol (MNXM6396; chebi:28831), C3H8O, charge 0, SMILES CCCO

The same reaction in each source database:
- BiGG PPOHt2pp (Propanol transport in via proton symport (periplasm)): H+ [cytosol] + 1-Propanol [cytosol] = H+ [periplasm] + 1-Propanol [periplasm]
